Pathway figure: SFKs directly interact with BCR-ABL resulting in (1) activation of SFKs [,,] and (2) augmentation of BCR-ABL kinase activity []
Paper: Src-family kinases in the development and therapy of Philadelphia chromosome-positive chronic myeloid leukemia and acute lymphoblastic leukemia. Shaoguang Li. Leuk Lymphoma. 2008 Jan;49(1):19-26. PMC2430171, F1
Automatic matches of the figure's words to Homo sapiens gene names (unchecked): AKT3, STAT5A, KRAS, STAT5B, AKT2, HRAS, AKT1, NRAS, GRB2

Caption: SFKs directly interact with BCR-ABL resulting in (1) activation of SFKs [,,] and (2) augmentation of BCR-ABL kinase activity []. Activated SFKs work cooperatively with BCR-ABL in facilitating the growth and progression of leukemia [,,]. Several downstream effectors of SFKs have been proposed to mediate the proleukemic effects, such as (3) STAT5 [], which is known to activate genes involved in growth factor independence, differentiation, adhesion, and DNA repair [,–] and (4) AKT [], which is key in regulating cell proliferation and survival in BCR-ABL-dependent cells []. (5) Active SFKs also phosphorylate certain tyrosine residues on BCR-ABL to create a binding site for GRB-2. This adaptor protein may link the BCR-ABL pathway to Ras, which is known to activate the MEK/ERK oncogenic signaling cascade [,].
